A KEGG reference pathway (all organisms)

Interactions and regulation
PTPRC activates HCK/LYN by dephosphorylation.
HCK/LYN activates FCGR1A, FCGR2A, FCGR3 and GAB2 by phosphorylation.
GAB2 binds PIK3CA_B_D/PIK3R1_2_3.
PIK3CA_B_D/PIK3R1_2_3 activates PLCG1/PLCG2 by binding.
PIK3CA_B_D/PIK3R1_2_3 indirectly activates the complex of DNM2 + AMPH.
PIK3CA_B_D/PIK3R1_2_3 activates Phosphatidylinositol-3,4,5-trisphosphate.
Phosphatidylinositol-3,4,5-trisphosphate binds PLCG1/PLCG2.
Phosphatidylinositol-3,4,5-trisphosphate activates PLD1_2 and AKT.
Phosphatidylinositol-3,4,5-trisphosphate indirectly activates MYO10.
AKT activates RPS6KB.
PLCG1/PLCG2 activates D-myo-Inositol 1,4,5-trisphosphate and Diacylglycerol.
Diacylglycerol activates PRKCD/PRKCE.
PRKCD/PRKCE inhibits MARCKS/MARCKSL1 by phosphorylation.
PRKCD/PRKCE activates RAF1 and PLA2G6.
RAF1 activates MAP2K1 by phosphorylation.
MAP2K1 activates ERK by phosphorylation.
ERK activates PLA2G4.
PLA2G4 activates Arachidonate.
PLA2G6 activates Arachidonate.
PLD1_2 activates SPHK.
PLD1_2 activates Phosphatidate.
Phosphatidate activates PIP5K and PLPP1_2_3.
PLPP1_2_3 activates Diacylglycerol.
PIP5K activates 1-Phosphatidyl-D-myo-inositol 4,5-bisphosphate.
1-Phosphatidyl-D-myo-inositol 4,5-bisphosphate binds GSN (indirect effect).
1-Phosphatidyl-D-myo-inositol 4,5-bisphosphate activates WAS.
WAS activates ACTR2 group (ACTR2, ACTR3, ARPC5, ARPC4, ARPC3, ARPC1A_B, ARPC2).
SPHK activates Sphingosine 1-phosphate.
FCGR3 binds SYK.
FCGR3 binds CRK (indirect effect).
SYK activates PIK3CA_B_D/PIK3R1_2_3 and PLCG1/PLCG2 by phosphorylation.
SYK indirectly activates PLD1_2, ARF6 and VAV.
ARF6 activates PLD1_2 and PIP5K.
VAV activates RAC1/RAC2.
VAV indirectly activates CDC42.
CDC42 activates the complex of WAS + VASP.
RAC1/RAC2 activates PIP5K and PAK1.
RAC1/RAC2 indirectly activates WASF1/WASF2/WASF3 and ARF6.
WASF1/WASF2/WASF3 activates ACTR2 group.
PAK1 activates LIMK1/LIMK2 by phosphorylation.
LIMK1/LIMK2 inhibits CFL by phosphorylation.
CRK activates DOCK1 by binding.
DOCK1 activates RAC1/RAC2.
FCGR2A binds SYK.
FCGR2A binds CRK (indirect effect).
FCGR1A binds SYK.
FCGR1A binds CRK (indirect effect).
FCGR2B binds SHIP1/SHIP2.
LAT binds PIK3CA_B_D/PIK3R1_2_3.
IGH activates FCGR1A, FCGR2A and FCGR3 by binding.
Calcium cation activates PRKCA/PRKCB/PRKCG and GSN.
PRKCA/PRKCB/PRKCG activates PLA2G6 and NCF1.
ASAP activates ARF6.

Orthologs on the map
1-phosphatidylinositol-4-phosphate 5-kinase (PIP5K, K00889) [EC 2.7.1.68]: human PIP5K1C, PIP5K1A, PIP5K1B; budding yeast MSS4
phosphatidylinositol-4,5-bisphosphate 3-kinase catalytic subunit alpha/beta/delta (PIK3CA_B_D, K00922) [EC 2.7.1.153]: human PIK3CA, PIK3CB, PIK3CD, PIK3CG
phospholipid phosphatase (PLPP1_2_3, K01080) [EC 3.1.3.4, 3.1.3.113, 3.1.3.114, 3.1.3.115]: human PLPP1, PLPP2, PLPP3
phospholipase D1/2 (PLD1_2, K01115) [EC 3.1.4.4]: human PLD1, PLD2; budding yeast SPO14
phosphatidylinositol phospholipase C, gamma-1 (PLCG1, K01116) [EC 3.1.4.11]: human PLCG1
phosphoinositide-3-kinase regulatory subunit alpha/beta/delta (PIK3R1_2_3, K02649): human P3R3URF-PIK3R3, PIK3R5, PIK3R1, PIK3R2, PIK3R3
classical protein kinase C alpha type (PRKCA, K02677) [EC 2.7.11.13]: human PRKCA, PRKCB, PRKCG; budding yeast PKC1
phosphatidylinositol-3,4,5-trisphosphate 5-phosphatase 1 (SHIP1, INPP5D, K03084) [EC 3.1.3.86]: human INPP5D
RAF proto-oncogene serine/threonine-protein kinase (RAF1, K04366) [EC 2.7.11.1]: human RAF1
mitogen-activated protein kinase kinase 1 (MAP2K1, MEK1, K04368) [EC 2.7.12.2]: human MAP2K1
mitogen-activated protein kinase 1/3 (ERK, MAPK1_3, K04371) [EC 2.7.11.24]: human MAPK1, MAPK3; budding yeast FUS3, KSS1
Ras-related C3 botulinum toxin substrate 1 (RAC1, K04392): human RAC1
cell division control protein 42 (CDC42, K04393): human CDC42; budding yeast CDC42
p21-activated kinase 1 (PAK1, K04409) [EC 2.7.11.1]: human PAK1; budding yeast STE20
C-crk adapter molecule crk (CRK, CRKII, K04438): human CRK, CRKL
RAC serine/threonine-protein kinase (AKT, K04456) [EC 2.7.11.1]: human AKT3, AKT1, AKT2
ribosomal protein S6 kinase beta (RPS6KB, K04688) [EC 2.7.11.1]: human RPS6KB1, RPS6KB2
sphingosine kinase (SPHK, K04718) [EC 2.7.1.91]: human SPHK2, SPHK1; budding yeast LCB5, LCB4
guanine nucleotide exchange factor VAV (VAV, K05730): human VAV3, VAV1, VAV2
LIM domain kinase 1 (LIMK1, K05743) [EC 2.7.11.1]: human LIMK1
LIM domain kinase 2 (LIMK2, K05744) [EC 2.7.11.1]: human LIMK2
Wiskott-Aldrich syndrome protein (WAS, K05747): human WAS, WASL
WAS protein family, member 2 (WASF2, K05748): human WASF2
WAS protein family, member 1 (WASF1, K05753): human WASF1
actin related protein 2/3 complex, subunit 5 (ARPC5, K05754): human ARPC5, ARPC5L; budding yeast ARC15
actin related protein 2/3 complex, subunit 4 (ARPC4, K05755): human ARPC4; budding yeast ARC19
actin related protein 2/3 complex, subunit 3 (ARPC3, K05756): human ARPC3; budding yeast ARC18
actin related protein 2/3 complex, subunit 1A/1B (ARPC1A_B, K05757): human ARPC1B, ARPC1A; budding yeast ARC40
actin related protein 2/3 complex, subunit 2 (ARPC2, K05758): human ARPC2; budding yeast ARC35
cofilin (CFL, K05765): human CFL1, CFL2; budding yeast COF1
gelsolin (GSN, K05768): human GSN, SCIN
tyrosine-protein kinase Lyn (LYN, K05854) [EC 2.7.10.2]: human LYN
spleen tyrosine kinase (SYK, K05855) [EC 2.7.10.2]: human SYK
phosphatidylinositol phospholipase C, gamma-2 (PLCG2, K05859) [EC 3.1.4.11]: human PLCG2
novel protein kinase C delta type (PRKCD, K06068) [EC 2.7.11.13]: human PRKCD, PRKCE, PRKCH, PRKCQ
WAS protein family, member 3 (WASF3, K06083): human WASF3
vasodilator-stimulated phosphoprotein (VASP, K06274): human VASP
low affinity immunoglobulin gamma Fc receptor III (FCGR3, CD16, K06463): human FCGR3B, FCGR3A
low affinity immunoglobulin gamma Fc receptor II-a (FCGR2A, CD32, K06472): human FCGR2A
receptor-type tyrosine-protein phosphatase C (PTPRC, CD45, K06478) [EC 3.1.3.48]: human PTPRC
high affinity immunoglobulin gamma Fc receptor I (FCGR1A, CD64, K06498): human FCGR1A
immunoglobulin heavy chain (IGH, K06856): human IGH
linker for activation of T cells family member 1 (LAT, K07362): human LAT
Ras-related C3 botulinum toxin substrate 2 (RAC2, K07860): human RAC2
ADP-ribosylation factor 6 (ARF6, K07941): human ARF6; budding yeast ARF3
neutrophil cytosolic factor 1 (NCF1, P47PHOX, K08011): human NCF1
GRB2-associated-binding protein 2 (GAB2, K08091): human GAB2
hemopoietic cell kinase (HCK, K08893) [EC 2.7.10.2]: human HCK
Arf-GAP with SH3 domain, ANK repeat and PH domain-containing protein (ASAP, K12488): human ASAP1, ASAP3, ASAP2; budding yeast AGE1
myosin X (MYO10, K12559): human MYO10
low affinity immunoglobulin gamma Fc receptor II-b (FCGR2B, CD32, K12560): human FCGR2B
myristoylated alanine-rich C-kinase substrate (MARCKS, K12561): human MARCKS
amphiphysin (AMPH, K12562): human AMPH, BIN1; budding yeast RVS167
MARCKS-related protein (MARCKSL1, MRP, K13536): human MARCKSL1
dedicator of cytokinesis protein 1 (DOCK1, K13708): human DOCK1
phosphatidylinositol-3,4,5-trisphosphate 5-phosphatase 2 (SHIP2, INPPL1, K15909) [EC 3.1.3.86]: human INPPL1
cytosolic phospholipase A2 (PLA2G4, CPLA2, K16342) [EC 3.1.1.4]: human PLA2G4B, PLA2G4E, PLA2G4F, PLA2G4D, PLA2G4A, PLA2G4C, JMJD7-PLA2G4B
calcium-independent phospholipase A2 (PLA2G6, IPLA2, K16343) [EC 3.1.1.4]: human PLA2G6
actin-related protein 2 (ACTR2, ARP2, K17260): human ACTR2; budding yeast ARP2
novel protein kinase C epsilon type (PRKCE, K18050) [EC 2.7.11.13]: human PRKCE
actin-related protein 3 (ACTR3, ARP3, K18584): human ACTR3, ACTR3B, ACTR3C; budding yeast ARP3
classical protein kinase C beta type (PRKCB, K19662) [EC 2.7.11.13]: human PRKCB
classical protein kinase C gamma type (PRKCG, K19663) [EC 2.7.11.13]: human PRKCG
dynamin 2 (DNM2, K23484) [EC 3.6.5.5]: human DNM2

Compounds
Calcium cation (C00076)
Diacylglycerol (C00165)
Arachidonate (C00219)
Phosphatidate (C00416)
D-myo-Inositol 1,4,5-trisphosphate (C01245)
1-Phosphatidyl-D-myo-inositol 4,5-bisphosphate (C04637)
Phosphatidylinositol-3,4,5-trisphosphate (C05981)
Sphingosine 1-phosphate (C06124)

The pathway described above: Fc gamma R-mediated phagocytosis
KEGG reference pathway map04666
Class: Organismal Systems > Immune system

Phagocytosis plays an essential role in host-defense mechanisms through the uptake and destruction of infectious pathogens. Specialized cell types including macrophages, neutrophils, and monocytes take part in this process in higher organisms. After opsonization with antibodies (IgG), foreign extracellular materials are recognized by Fc gamma receptors. Cross-linking of Fc gamma receptors initiates a variety of signals mediated by tyrosine phosphorylation of multiple proteins, which lead through the actin cytoskeleton rearrangements and membrane remodeling to the formation of phagosomes. Nascent phagosomes undergo a process of maturation that involves fusion with lysosomes. The acquisition of lysosomal proteases and release of reactive oxygen species are crucial for digestion of engulfed materials in phagosomes.

Network elements (human)
N01090

Related pathways
Calcium signaling pathway (map04020)
Lysosome biogenesis (map04142)
Endocytosis (map04144)
Phagocytosis (map04145)
Regulation of actin cytoskeleton (map04810)

Cross-references
GO: 0006909

References
Garcia-Garcia E and Rosales C. Signal transduction during Fc receptor-mediated phagocytosis. J Leukoc Biol 72:1092-108 (2002) doi:10.1189/jlb.72.6.1092
Cox D and Greenberg S. Phagocytic signaling strategies: Fc(gamma)receptor-mediated phagocytosis as a model system. Semin Immunol 13:339-45 (2001) doi:10.1006/smim.2001.0330
Swanson JA and Hoppe AD. The coordination of signaling during Fc receptor-mediated phagocytosis. J Leukoc Biol 76:1093-103 (2004) doi:10.1189/jlb.0804439
Ravetch JV and Bolland S. IgG Fc receptors. Annu Rev Immunol 19:275-90 (2001) doi:10.1146/annurev.immunol.19.1.275
Groves E et al. Molecular mechanisms of phagocytic uptake in mammalian cells. Cell Mol Life Sci 65:1957-76 (2008) doi:10.1007/s00018-008-7578-4
Kwiatkowska K and Sobota A. Signaling pathways in phagocytosis.
Greenberg S. Modular components of phagocytosis. J Leukoc Biol 66:712-7 (1999) doi:10.1002/jlb.66.5.712
Lennartz MR. Phospholipases and phagocytosis: the role of phospholipid-derived second messengers in phagocytosis. Int J Biochem Cell Biol 31:415-30 (1999) doi:10.1016/S1357-2725(98)00108-3
May RC and Machesky LM. Phagocytosis and the actin cytoskeleton. J Cell Sci 114:1061-77 (2001)
Joshi T et al. Fcgamma receptor signaling in phagocytes. Int J Hematol 84:210-6 (2006) doi:10.1532/IJH97.06140
Lee WL et al. Role of CrkII in Fcgamma receptor-mediated phagocytosis. J Biol Chem 282:11135-43 (2007) doi:10.1074/jbc.M700823200
Uchida H et al. PAG3/Papalpha/KIAA0400, a GTPase-activating protein for ADP-ribosylation factor (ARF), regulates ARF6 in Fcgamma receptor-mediated phagocytosis of macrophages. J Exp Med 193:955-66 (2001) doi:10.1084/jem.193.8.955
Ganesan LP et al. The serine/threonine kinase Akt Promotes Fc gamma receptor-mediated phagocytosis in murine macrophages through the activation of p70S6 kinase. J Biol Chem 279:54416-25 (2004) doi:10.1074/jbc.M408188200
Melendez A et al. FcgammaRI coupling to phospholipase D initiates sphingosine kinase-mediated calcium mobilization and vesicular trafficking. J Biol Chem 273:9393-402 (1998) PMID:9545263
Gu H et al. Critical role for scaffolding adapter Gab2 in Fc gamma R-mediated phagocytosis. J Cell Biol 161:1151-61 (2003) doi:10.1083/jcb.200212158
Dana R et al. Essential requirement of cytosolic phospholipase A2 for activation of the phagocyte NADPH oxidase. J Biol Chem 273:441-5 (1998) PMID:9417101
Gold ES et al. Dynamin 2 is required for phagocytosis in macrophages. J Exp Med 190:1849-56 (1999) doi:10.1084/jem.190.12.1849
Gold ES et al. Amphiphysin IIm, a novel amphiphysin II isoform, is required for macrophage phagocytosis. Immunity 12:285-92 (2000) doi:10.1016/S1074-7613(00)80181-8
Raeder EM et al. Syk activation initiates downstream signaling events during human polymorphonuclear leukocyte phagocytosis. J Immunol 163:6785-93 (1999)
Sanchez-Mejorada G and Rosales C. Signal transduction by immunoglobulin Fc receptors. J Leukoc Biol 63:521-33 (1998) PMID:9581795
Rosales C (ed). Molecular Mechanisms of Phagocytosis Springer (2005)
PubMed ids linked to this entry: 10224668, 10376013, 10577498, 10586078, 10601359, 10755615, 11228151, 11244038, 11304556, 11708889, 12488490, 12821647, 15466916, 15485887, 17050193, 17308335, 18322649, 9417101, 9545263, 9581795
